# YxeR regulon

Organism: Lactobacillus casei ATCC 334
Source: RegPrecise 3
Regulator type: Transcription factor
Regulation mode: repressor
Size: 3 genes in 1 operons
Method: comparative genomics reconstruction; positions are relative to the first gene's start codon

Regulated operons:
Operon yxeR-yxeA-yxeB
  Sites: ATGTTGACACGGTGTCACTTT at -77 (score 4.2); TTAGTGACACCGTGTCACCAC at -33 (score 4.7)
  yxeR (LSEI_0394): Predicted antibiotic resistance transcriptional reguator, TetR family
  yxeA (LSEI_0395): Predicted antimicrobial peptide transporter, permease protein
  yxeB (LSEI_0396): Predicted antimicrobial peptide transporter, ATP-binding protein

Biological process: Antibiotic resistance
Regulator family: TetR
Regulator locus tag: LSEI_0394
Regulog: YxeR - Lactobacillaceae
